A lipid-related gene of Mus musculus (LIPID MAPS Proteome Database).

EC Number: 3.1.2.-
Catalytic Activity: Palmitoyl-protein + H(2)O = palmitate + protein.
Function: Hydrolyzes fatty acids from S-acylated cysteine residues in proteins such as trimeric G alpha proteins or HRAS. Has depalmitoylating activity toward KCNMA1. Has low lysophospholipase activity (By similarity). {ECO:0000250}.
Similarity: Belongs to the AB hydrolase superfamily. AB hydrolase 2 family. {ECO:0000305}.
Subcellular Location: Cytoplasm {ECO:0000250}.
Subunit: Homodimer. {ECO:0000250}.
KEGG pathways: Glycerophospholipid metabolism
Reactome pathways: eNOS activation; eNOS activation and regulation
GO function: palmitoyl-(protein) hydrolase activity (ISS)
GO process: fatty acid metabolic process (IEA); negative regulation of Golgi to plasma membrane protein transport (IMP); protein depalmitoylation (IMP)
GO component: cytosol (IDA); extracellular vesicular exosome (IEA); mitochondrion (IDA)
Domains: Alpha/Beta hydrolase fold; Phospholipase/carboxylesterase/thioesterase

Name of this entry: Lypla1, lysophospholipase 1 (Mus musculus).